Pathway: malonyl-CoA biosynthesis
Organism: Homo sapiens (Human)

Class: Lipid metabolism

Sub-pathway: malonyl-CoA from acetyl-CoA
Step 1 of 1: Acetyl-CoA carboxylase 1, gene ACACA, UniProt Q13085, EC 6.4.1.2
  hydrogencarbonate + acetyl-CoA + ATP => malonyl-CoA + ADP + phosphate + H(+) [RHEA:11308] PMID:20457939, PMID:20952656, PMID:29899443
  Cofactors: Mg(2+), Mn(2+), biotin
  Regulation: Inhibited by phosphorylation (PubMed:16326698, PubMed:29899443). Citrate promotes oligomerization of the protein into filaments that correspond to the most active form of the carboxylase (PubMed:29899443). Inhibited by palmitoyl-CoA (PubMed:29899443).
  Location: Cytoplasm, cytosol
  Evidence for the pathway: curator inference (PMID:20457939, PMID:20952656)
Step 1 of 1: Acetyl-CoA carboxylase 2, gene ACACB, UniProt O00763, EC 6.4.1.2
  hydrogencarbonate + acetyl-CoA + ATP => malonyl-CoA + ADP + phosphate + H(+) [RHEA:11308] PMID:16854592, PMID:19236960, PMID:19900410, PMID:20457939, PMID:20952656, PMID:26976583
  Cofactors: biotin, Mg(2+), Mn(2+)
  Regulation: Activity is increased by oligomerization of the protein into filaments (PubMed:19900410). The oligomerization and the activity of the enzyme are inhibited by phosphorylation at Ser-222 (PubMed:12488245). Inhibited by its product, malonyl-CoA (PubMed:16854592). Activated by citrate (PubMed:16854592). Activation by MID1IP1 is citrate-dependent (PubMed:20457939). Soraphen A, inhibits the enzyme by preventing the formation of active filamentous oligomers (Probable).
  Location: Mitochondrion
  Evidence for the pathway: experimental (PMID:19900410, PMID:26976583)
